MNXR153963: Transport of 3-Iodo-L-Tyrosine

Reaction: 3-iodo-L-tyrosine [side 1] + Na(+) [side 2] = 3-iodo-L-tyrosine [side 2] + Na(+) [side 1]
Mass and charge balanced. Transport between compartments.
Compounds:
- 3-iodo-L-tyrosine (MNXM163676; chebi:59898), C9H10INO3, charge 0, SMILES [NH3+][C@@H](CC1=CC=C(O)C(I)=C1)C(=O)[O-]
- Na(+) (MNXM27; chebi:29101), Na, charge 1, SMILES [Na+]

The same reaction in each source database:
- BiGG 3ITYR_Lte (Transport of 3-Iodo-L-Tyrosine): Sodium [cytosol] + 3-Iodo-L-tyrosine [extracellular] = Sodium [extracellular] + 3-Iodo-L-tyrosine [cytosol]
- VMH 3ITYR_Lte: Sodium [extracellular] + 3-iodo-L-tyrosine [cytosol] => Sodium [cytosol] + 3-iodo-L-tyrosine [extracellular]
